Pathway: S-adenosyl-L-methionine biosynthesis
Organism: Pelotomaculum thermopropionicum (strain DSM 13744 / JCM 10971 / SI)

Class: Amino-acid biosynthesis

Sub-pathway: S-adenosyl-L-methionine from L-methionine
Step 1 of 1: S-adenosylmethionine synthase, gene metK (PTH_2759), UniProt A5CYJ7, EC 2.5.1.6
  L-methionine + ATP + H2O = S-adenosyl-L-methionine + phosphate + diphosphate [RHEA:21080]
  Cofactors: Mg(2+), K(+)
  Location: Cytoplasm
  Function: Catalyzes the formation of S-adenosylmethionine (AdoMet) from methionine and ATP. The overall synthetic reaction is composed of two sequential steps, AdoMet formation and the subsequent tripolyphosphate hydrolysis which occurs prior to release of AdoMet from the enzyme.
  Evidence for the pathway: by sequence model
